7-cyano-7-deazaguanine biosynthesis in Ruthia magnifica subsp. Calyptogena magnifica

Class: Purine metabolism

Member: 7-cyano-7-deazaguanine synthase, gene queC (Rmag_0564), UniProt A1AWK9, EC 6.3.4.20
  7-carboxy-7-carbaguanine + NH4(+) + 2 ATP => 7-cyano-7-carbaguanine + 2 AMP + 2 diphosphate + 2 H(+) [RHEA:27982]
  7-carboxy-7-carbaguanine + ATP + H(+) => 7-carboxyadenylyl-7-carbaguanine + diphosphate [RHEA:85175]
  7-carboxyadenylyl-7-carbaguanine + NH4(+) => 7-amido-7-carbaguanine + AMP + 2 H(+) [RHEA:85179]
  7-amido-7-carbaguanine + ATP => 7-iminomethyladenylyl-7-carbaguanine + diphosphate [RHEA:85183]
  7-iminomethyladenylyl-7-carbaguanine => 7-cyano-7-carbaguanine + AMP + H(+) [RHEA:85187]
  Cofactors: Zn(2+)
  Function: Catalyzes the ATP-dependent conversion of 7-carboxy-7-deazaguanine (CDG) to 7-cyano-7-deazaguanine (preQ(0)).
  Evidence for the pathway: by sequence model
